Enzyme: 2-hydroxy-dATP diphosphatase
EC 3.6.1.56
Class: Hydrolases > Acting on acid anhydrides > In phosphorus-containing anhydrides
Systematic name: 2-hydroxy-dATP diphosphohydrolase
Also called: NUDT1; MTH1; MTH2; oxidized purine nucleoside triphosphatase; (2'-deoxy) ribonucleoside 5'-triphosphate pyrophosphohydrolase

Reaction:
  2-hydroxy-dATP + H2O = 2-hydroxy-dAMP + diphosphate

Reactions in KEGG:
  2-Hydroxy-dATP + H2O <=> 2-Hydroxy-dAMP + Diphosphate (R09833)

Substrates:
  2-hydroxy-dATP; H2O

Products:
  2-hydroxy-dAMP; diphosphate

Comment:
  The enzyme hydrolyses oxidized purine nucleoside triphosphates such as 2-hydroxy-dATP, thereby preventing their misincorporation into DNA. It can also recognize 8-oxo-dGTP and 8-oxo-dATP, but with lower efficiency (cf. EC 3.6.1.55, 8-oxo-dGTP diphosphatase) [3].

Orthologs:
  8-oxo-dGTP diphosphatase / 2-hydroxy-dATP diphosphatase (NUDT1, MTH1, K17816): human NUDT1

History:
  EC 3.6.1.56 created 2011

References:
  Sakumi K et al. Cloning and expression of cDNA for a human enzyme that hydrolyzes 8-oxo-dGTP, a mutagenic substrate for DNA synthesis. J Biol Chem 268:23524-30 (1993) PMID:8226881
  Kakuma T et al. Mouse MTH1 protein with 8-oxo-7,8-dihydro-2'-deoxyguanosine 5'-triphosphatase activity that prevents transversion mutation. cDNA cloning and tissue distribution. J Biol Chem 270:25942-8 (1995) PMID:7592783
  Fujikawa K et al. The oxidized forms of dATP are substrates for the human MutT homologue, the hMTH1 protein. J Biol Chem 274:18201-5 (1999) PMID:10373420
  Sakai Y et al. A molecular basis for the selective recognition of 2-hydroxy-dATP and 8-oxo-dGTP  by human MTH1. J Biol Chem 277:8579-87 (2002) PMID:11756418
  Fujikawa K et al. Human MTH1 protein hydrolyzes the oxidized ribonucleotide, 2-hydroxy-ATP. Nucleic Acids Res 29:449-54 (2001) PMID:11139615
